Reaction: NADH + eicosanoate = abieta-7,13-dien-18-al + NAD(+) + H2O
Not balanced or not checked.
Compounds:
- NADH (MNXM10; chebi:57945), C21H27N7O14P2, charge -2, SMILES NC(=O)C1=CN([C@@H]2O[C@H](COP(=O)([O-])OP(=O)([O-])OC[C@H]3O[C@@H](N4C=NC5=C4N=CN=C5N)[C@H](O)[C@@H]3O)[C@@H](O)[C@H]2O)C=CC1
- eicosanoate (MNXM2976; chebi:32360), C20H39O2, charge -1, SMILES CCCCCCCCCCCCCCCCCCCC(=O)[O-]
- abieta-7,13-dien-18-al (MNXM490943; chebi:29509), C20H30O, charge 0, SMILES CC(C)C1=CC2=CC[C@@H]3[C@](C)(CCC[C@@]3(C)C=O)[C@H]2CC1
- NAD(+) (MNXM8; chebi:57540), C21H26N7O14P2, charge -1, SMILES NC(=O)C1=CC=C[N+]([C@@H]2O[C@H](COP(=O)([O-])OP(=O)([O-])OC[C@H]3O[C@@H](N4C=NC5=C4N=CN=C5N)[C@H](O)[C@@H]3O)[C@@H](O)[C@H]2O)=C1
- H2O (WATER; mnx:WATER), H2O, charge 0, SMILES [H]O[H]

The same reaction in each source database:
- ModelSEED: H2O + NAD + 8 H+ + Abietal = NADH + Arachidic acid

Names: aldehyde dehydrogenase [NAD(P)+]; ALDEHYDE-DEHYDROGENASE-NADORNOP+-RXN.c.metaexp.ARACHIDIC_ACID_CPD-8693_NAD_NADH; ALDH; aldehyde:NAD(P)+ oxidoreductase; aldehyde dehydrogenase [NAD(P)(+)]
EC numbers: 1.2.1.5 (aldehyde dehydrogenase [NAD(P)(+)])
Source identifiers: ModelSEED rxn36364
MetaNetX MNXR181682
